Ortholog: aclacinomycin-T 2-deoxy-L-fucose transferase
KEGG ortholog K15948
Symbol: aknK
EC: 2.4.1.327

[Reactions catalysed]
* Aclacinomycin T + dTDP-2-deoxy-beta-L-fucose <=> Aclacinomycin S + dTDP (R09332)

[Pathways]
* Biosynthesis of type II polyketide products (map01057)
* Biosynthesis of secondary metabolites (map01110)

[Functional classification]
* Enzymes > 2. Transferases > 2.4  Glycosyltransferases > 2.4.1  Hexosyltransferases > 2.4.1.327  aclacinomycin-T 2-deoxy-L-fucose transferase

[Cross-references]
* COG: COG1819
* CAZy: GT1

[References]
* Lu W et al. AknK is an L-2-deoxyfucosyltransferase in the biosynthesis of the anthracycline aclacinomycin A. Biochemistry 43:4548-58 (2004) doi:10.1021/bi035945i
* Leimkuhler C et al. Characterization of rhodosaminyl transfer by the AknS/AknT glycosylation complex and its use in reconstituting the biosynthetic pathway of aclacinomycin A. J Am Chem Soc 129:10546-50 (2007) doi:10.1021/ja072909o
